N(7)-methylguanine-tRNA biosynthesis in Shewanella frigidimarina (strain NCIMB 400)

Class: tRNA modification

Member: tRNA (guanine-N(7)-)-methyltransferase, gene trmB (Sfri_2872), UniProt Q07Z53, EC 2.1.1.33
  guanosine(46) in tRNA + S-adenosyl-L-methionine = N(7)-methylguanosine(46) in tRNA + S-adenosyl-L-homocysteine [RHEA:42708]
  Function: Catalyzes the formation of N(7)-methylguanine at position 46 (m7G46) in tRNA.
  Evidence for the pathway: by sequence model
